Enzyme: PRMT5
Organism: Homo sapiens
Modification: methylation
Protein name: Protein arginine N-methyltransferase 5

Substrates and sites (the sources may list a subunit or partner of the modifying enzyme):
- BRAF: Arg671 [dbPTM; PMID 21917714]
- CTDP1: Arg913 [HPRD; PMID 15670829]; Arg916 [HPRD; PMID 15670829]
- FEN1: Arg19 [dbPTM]; Arg100 [dbPTM]; Arg104 [dbPTM]; Arg192 [dbPTM; PMID 20729856]
- HOXA9: Arg140 [SIGNOR; PMID 22269951]
- RAF1: Arg563 [dbPTM; PMID 21917714]
- SNRPB: Arg108 [HPRD; PMID 11720283, 15782174]; Arg112 [HPRD; PMID 11720283, 15782174]
- SUPT5H: Arg681 [HPRD; PMID 12718890]; Arg696 [HPRD; PMID 12718890]; Arg698 [HPRD, dbPTM; PMID 12718890]